Schwann cells integrate signals from the extracellular matrix (ECM) including mechanical forces, laminins and collagens
Schwann cell interactions during the development of the peripheral nervous system. Emma R. Wilson, et al. Dev Neurobiol. ;81(5):464-489. PMC7554194, F3

ECM stretching or rigidity (green arrow) modulates the hippo signalling pathway, activation of which phosphorylates the transcriptional coactivators YAP and TAZ, causing their retention in the Schwann cell cytoplasm. When dephosphorylated by unknown inhibitors of the hippo pathway, YAP and TAZ migrate to the Schwann cell nucleus where they act to repress Gnas (encoding Gs-α) and to upregulate genes that promote radial sorting (Itga6 encoding α6 integrin and Dag1 encoding dystroglycan) and myelination (Egr2 encoding early growth response 2/KROX20 and Pmp22 encoding peripheral myelin protein 22). Molecular components of the ECM important for Schwann cell development during radial sorting and myelination include collagen XV (receptor unknown), collagen IV which binds GPR126, laminin211 which binds GPR126, dystroglycan, integrins α7β1 and integrins α6β1, and laminin411 which binds integrins α6β1.

Automatic matches of the figure's words to Homo sapiens gene names (unchecked): YAP1, TEAD1, GNAS, ITGA6, DAG1, PMP22, EGR2
Automatic matches of the figure's words to Mus musculus gene names (unchecked): Yap1, Tead1, Gnas, Itga6, Dag1, Pmp22, Egr2
